Target: BRF2
Organism: Homo sapiens
Identifier: Q9HAW0
Protein name: Transcription factor IIIB 50 kDa subunit

Regulation collected from pathway and interaction resources:
1. Binding partners, no direction known: SNAPC4 [HINT, HPRD; PMID 36369505, 37165065, 12621023]; TBP [BioGRID, HINT, HPRD, SPIKE; PMID 11564744, 17353931, 26638071, 28743884, 33961781, 37165065, 16713569]

Intercellular roles and location: intracellular